(S)-lactate(in) + (S)-malate(out) = (S)-lactate(out) + (S)-malate(in)
Rhea reaction RHEA:79475

Left side:
- (S)-lactate (inside): CHEBI:16651; formula C3H5O3, charge -1; SMILES C[C@H](O)C(=O)[O-]
- (S)-malate [(S)-malate(2−)] (outside): CHEBI:15589; formula C4H4O5, charge -2; SMILES O=C([O-])C[C@H](O)C(=O)[O-]
Right side:
- (S)-lactate (outside): CHEBI:16651; formula C3H5O3, charge -1; SMILES C[C@H](O)C(=O)[O-]
- (S)-malate [(S)-malate(2−)] (inside): CHEBI:15589; formula C4H4O5, charge -2; SMILES O=C([O-])C[C@H](O)C(=O)[O-]
Reaction SMILES (left to right): C[C@H](O)C(=O)[O-].O=C([O-])C[C@H](O)C(=O)[O-]>>C[C@H](O)C(=O)[O-].O=C([O-])C[C@H](O)C(=O)[O-]
Status: approved, transport across a membrane, chemically balanced.
Cross-references: MetaCyc TRANS-RXN-482

Enzymes curated in Swiss-Prot (1 proteins, 1 organisms):
- Lactococcus lactis subsp. lactis (strain IL1403) (Streptococcus lactis): mleP, Malate transporter MleP (O07032; physiological direction left-to-right; experimental; PMID:10441129, PMID:1917837, PMID:9218448)

Literature: PMID:10441129
